Organism: Escherichia coli (strain SMS-3-5 / SECEC)

Member: Undecaprenyl phosphate-alpha-4-amino-4-deoxy-L-arabinose arabinosyl transferase, gene arnT (EcSMS35_2411), UniProt B1LLL1, EC 2.4.2.43
  4-amino-4-deoxy-alpha-L-arabinopyranosyl di-trans,octa-cis-undecaprenyl phosphate + lipid IVA = lipid IIA + di-trans,octa-cis-undecaprenyl phosphate.
  Location: Cell inner membrane; Multi-pass membrane protein
  Evidence for the pathway: by sequence model

Pathway: 4-amino-4-deoxy-beta-L-arabinose-lipid A biosynthesis (lipopolysaccharide metabolism) in Escherichia coli (strain SMS-3-5 / SECEC).
